Pathway figure: Emerging roles for UDP-glucuronosyltransferases in drug resistance and cancer progression
Paper: Emerging roles for UDP-glucuronosyltransferases in drug resistance and cancer progression. Eric P. Allain, et al. Br J Cancer. 2020 Apr 28;122(9):1277-1287. PMC7188667, F4
Text mining of the figure suggests these Homo sapiens genes: UGT1A, UGT2B15, UGT2B17, UGT2B28

Caption: The glucuronidation pathway modulates the bioactivity of steroid hormones. The steroid-receptor-dependent activation of gene expression is in turn influenced by several UGTs whose activity is regulated by multiple factors, including germline deletions and transcriptional and translational regulation. Note that functions of UGTs unrelated to their glucuronidation activity discussed in the section ‘Metabolic influence of UGTs on cancer progression’ are not represented. In normal prostate tissues, UGT2B17 and UGT2B28 are predominantly nuclear enzymes, whereas in prostate tumour cells, nuclear and cytoplasmic distributions are observed., UGT expression is also reported to increase with prostate cancer progression and metastasis and influences patient outcome.,,,,
